MNXR139838: phosphatidylethanolamine:phosphatidylglycerol 3-phosphatidyltransferase

Reaction: Phosphatidylglycerol + phosphatidylethanolamine + H(+) = ethanolamine + Cardiolipin
Mass and charge balanced.
Compounds:
- Phosphatidylglycerol (MNXM1107660; keggC:C00344), C8H13O10P*2, charge 0, SMILES [*]C(=O)OC[C@H](COP(=O)(O)OC[C@@H](O)CO)OC([*])=O
- phosphatidylethanolamine (MNXM115; chebi:16038), C7H12NO8P*2, charge 0, SMILES [*]C(=O)OCC(COP(=O)(O)OCCN)OC([*])=O
- H(+) (MNXM1; mnx:PROTON), H, charge 1, SMILES [H+]
- ethanolamine (MNXM218; chebi:57603), C2H8NO, charge 1, SMILES [NH3+]CCO
- Cardiolipin (MNXM731145; keggC:C05980), C13H18O17P2*4, charge 0, SMILES [*]C(=O)OC[C@H](COP(=O)(O)OCC(O)COP(=O)(O)OC[C@@H](COC([*])=O)OC([*])=O)OC([*])=O
EC numbers: 2.7.8.-

The same reaction in each source database:
- KEGG R11062 (phosphatidylethanolamine:phosphatidylglycerol 3-phosphatidyltransferase): Phosphatidylglycerol + Phosphatidylethanolamine <=> Cardiolipin + Ethanolamine
